O2 (Dummy metabolite to resolve Type IV path) (cpd30409) in ModelSEED biochemistry

Formed in:
- 2 H2O + 4 photon (378 to 482 nm, violet/blue) + 2 oxidized plastoquinone <=> O2 (Dummy metabolite to resolve Type IV path) + 2 reduced plastoquinone (rxn35366)
- 2 H2O + 4 photon (659 to 684 nm, red) + 2 oxidized plastoquinone <=> O2 (Dummy metabolite to resolve Type IV path) + 2 reduced plastoquinone (rxn35368)